MNXR177440: RXN-9183.c

Reaction: heliocide B3 = beta-myrcene + hemigossypolone-6-methyl ether
Not balanced or not checked.
Compounds:
- heliocide B3 (MNXM18315; metacycM:CPD-9747), C26H31O5, charge -1, SMILES COC1=C([O-])C(C=O)=C2C(=O)C3CC=C(CCC=C(C)C)CC3(C)C(=O)C2=C1C(C)C
- beta-myrcene (MNXM2022; chebi:17221), C10H16, charge 0, SMILES C=CC(=C)CCC=C(C)C
- hemigossypolone-6-methyl ether (MNXM6286; metacycM:CPD-9750), C16H17O5, charge -1, SMILES COC1=C([O-])C(C=O)=C2C(=O)CC(C)C(=O)C2=C1C(C)C

The same reaction in each source database:
- ModelSEED rxn25427 (RXN-9183.c): Myrcene + hemigossypolone-6-methyl ether = 2 H+ + HB3
